MNXR108246: S-adenosyl-L-methionine:loganate 11-O-methyltransferase

Reaction: S-adenosyl-L-homocysteine (MNXM1102167) + loganin (MNXM1570) = S-adenosyl-L-methionine (MNXM1363767) + loganate (MNXM2252)
Mass and charge balanced.
EC numbers: 2.1.1.50 (loganate O-methyltransferase)

The same reaction in each source database:
- KEGG R03554 (S-adenosyl-L-methionine:loganate 11-O-methyltransferase): S-Adenosyl-L-methionine + Loganate <=> S-Adenosyl-L-homocysteine + Loganin
- MetaCyc LOGANATE-O-METHYLTRANSFERASE-RXN: S-adenosyl-L-methionine + loganate => S-adenosyl-L-homocysteine + loganin
- Rhea 12508: loganate + S-adenosyl-L-methionine = loganin + S-adenosyl-L-homocysteine
- ModelSEED rxn02535 (S-Adenosyl-L-methionine:loganate 11-O-methyltransferase; R03554; S-adenosyl-L-methionine:loganate 11-O-methyltransferase; S-adenosyl-L-methionine:loganic acid methyltransferase; loganate O-methyltransferase; loganate methyltransferase): S-Adenosyl-L-methionine + Loganate = S-Adenosyl-homocysteine + Loganin
